Methoxychlor
Mus musculus, Comparative Toxicogenomics Database, MeSH D008731

Methoxychlor affects the expression of mRNA:
- Acin1, Adam10, Ap1s1, Arhgef1, Atrx, Baz1b, Bcam, Btg2, Capn1, Casp3, Cd44, Ctcfl, Cxxc1, Dapk1, Dhx9, Diaph1, Dnm1l, Ehmt2, Eif2ak4, Elavl2, Etv5, Fmr1, Foxn3, Foxp1, Fus, Gadd45g, Ghr, Gja1, Gna13, Gpbp1, Hipk2, Hsp90b1, Jak1, Kcnab1, Kif1b, Kif5b, Klc1, Lmnb1, Maf, Map3k3, Mapk8ip1, Mapk8ip3, Mmp14, Mos, Mras, Nucleolin, Nfia, Nfic, Nfix, Nfkb2, Pabpc1, Pim1, Ppp2r3a, Ppp3r1, Ptpn5, Ptprg, Pxn, Rab27a, Rara, Rbbp4, Rock1, Safb2, Sfpq, Sin3b, Sirpa, Slmap, Smc1a, Snw1, Sorbs3, Tiparp, Tnfrsf19, Ugcg, Xist (PMID 20829426)
- Gnrh1 (PMID 12088877)

Methoxychlor results in increased expression of mRNA:
- Akt1, Akt2, Bcl2l1, Ccnd2, Cdkn2a, Dlg4, Mapk8, Med1, Rarg, Sox4 (PMID 20829426)
- Ar, Cyp1a2, Esr2, Pgr (PMID 21252393)
- Il1b, Il6, Nos2, Tnf (PMID 15979571)
- Cga, Fshb, Lhb (PMID 24814263)
- G6pdx, Ltf (PMID 10433208)
- Il12b, Il4 (PMID 22842586)
- Bax (PMID 16081520)
- Bid (PMID 22306526)
- Cyp19a1 (PMID 25048109)
- Cyp1b1 (PMID 21514315)
- Cyp2c29 (PMID 16280380)
- Esr1 (PMID 8829249)

Methoxychlor results in decreased expression of mRNA:
- Cyp11a1, Cyp17a1, Cyp19a1, Hsd17b1, Hsd3b1, Star (PMID 21514315)
- Boll, Ccna1, Dazl, Rarg, Stra8 (PMID 25048109)
- Cat, Gpx1, Sod1 (PMID 16807286)
- Bok, Casp3 (PMID 23000595)
- Ccnd2, Cdk4 (PMID 19615393)
- Bcl2 (PMID 16081520)
- Esr1 (PMID 21252393)
- Hoxa10 (PMID 15890768)

Methoxychlor results in increased expression of protein:
- Bcl2, Ccnd2, Cdk4, Pcna (PMID 15525693)
- Ifng, Il13, Il4, Il6 (PMID 22842586)
- C3, Ltf (PMID 11390168)
- Fshb, Lhb (PMID 24814263)
- Hsp90b1, Hspa1a (PMID 12460799)
- Bax (PMID 14973267)

Methoxychlor metabolite results in decreased expression of mRNA:
- Ar, Cyp17a1, Esr1, Esr2, Igf1, Igfbp5, Jund, Pgr (PMID 11509743)
- Gnrh1 (PMID 10537130)

Methoxychlor results in decreased expression of protein:
- Cdk4, Pcna (PMID 19615393)
- Slc18a2, Slc6a3 (PMID 19459224)
- Bax (PMID 15525693)
- Fshb (PMID 16787999)
- Hoxa10 (PMID 16632680)

Methoxychlor results in decreased activity of protein:
- Cyp1b1, Cyp2a4, Cyp2b10, Cyp2c29, Cyp2e1, Cyp3a11 (PMID 18420780)
- Cyp1a1 (PMID 15620088)

Methoxychlor metabolite results in increased expression of protein:
- Bcl2, Ccnd2, Cdk4, Pcna (PMID 15525693)
- C3, Ltf (PMID 11390168)

Methoxychlor results in increased activity of protein:
- Casp3, Casp7, Casp8, Casp9 (PMID 20568958)
- Nr1i3 (PMID 18973326)

Methoxychlor results in increased expression of protein modified form:
- Casp2, Casp3 (PMID 20829426)
- Gja1 (PMID 35413382)

Methoxychlor results in increased phosphorylation of protein:
- Mapk1, Mapk3 (PMID 15979571)
- Creb1 (PMID 16177237)

Methoxychlor metabolite results in increased expression of mRNA:
- Esr2, Mgst1 (PMID 11509743)
- Ltf (PMID 11908639)

Methoxychlor results in increased methylation of gene:
- Mest, Peg3, Snrpn (PMID 21062904)

Methoxychlor binds to protein:
- Ahr (PMID 22484361)

Methoxychlor metabolite results in decreased expression of protein:
- Bax (PMID 15525693)

Methoxychlor affects the expression of protein:
- Ccnd2 (PMID 19615393)

Methoxychlor results in increased secretion of protein:
- Gnrh1 (PMID 12088877)

Methoxychlor affects the activity of protein:
- Gsr (PMID 15620088)

Methoxychlor results in decreased methylation of gene:
- Meg3 (PMID 21062904)

Interactions in context:
- ABCC1 gene mutant form results in increased susceptibility to Methoxychlor (PMID 12765240)
- ABCC1 protein results in increased export of and results in decreased susceptibility to Methoxychlor (PMID 12765240)
- AHR results in increased susceptibility to Methoxychlor (PMID 22484361)
- Methoxychlor inhibits the reaction [Tetrachlorodibenzodioxin promotes the reaction [AHR protein binds to CYP1A1 enhancer]] (PMID 17654248)
- ESR1 protein promotes the reaction [Methoxychlor results in increased expression of AR mRNA] (PMID 21252393)
- [Estradiol co-treated with Methoxychlor metabolite] results in decreased expression of AR mRNA (PMID 11509743)
- BAX protein affects the susceptibility to Methoxychlor (PMID 14973267)
- [ESR1 gene mutant form results in increased susceptibility to Methoxychlor] which results in increased expression of BAX mRNA (PMID 22306526)
- BCL2 protein results in decreased susceptibility to Methoxychlor (PMID 14973267, 16081520)
- [ESR1 gene mutant form results in increased susceptibility to Methoxychlor] which results in increased expression of BCL2 mRNA (PMID 22306526)
- ESR1 gene mutant form promotes the reaction [Methoxychlor results in increased expression of BID mRNA] (PMID 22306526)
- ESR1 gene mutant form promotes the reaction [Methoxychlor results in increased activity of CASP3 protein] (PMID 22306526)
- [ESR1 gene mutant form results in increased susceptibility to Methoxychlor] which results in decreased expression of CASP3 protein (PMID 22306526)
- ESR1 gene mutant form promotes the reaction [Methoxychlor results in increased activity of CASP7 protein] (PMID 22306526)
- Methoxychlor results in decreased expression of and results in decreased activity of CAT protein (PMID 16890261)
- Acetylcysteine inhibits the reaction [Methoxychlor results in decreased expression of CCND2 mRNA] (PMID 19615393)
- Acetylcysteine inhibits the reaction [Methoxychlor results in decreased expression of CDK4 mRNA] (PMID 19615393)
- 2-(2-chloro-4-iodophenylamino)-N-cyclopropylmethoxy-3,4-difluorobenzamide inhibits the reaction [Methoxychlor results in increased expression of CGA mRNA] (PMID 24814263)
- [Estradiol co-treated with Methoxychlor metabolite] results in increased expression of CLU mRNA (PMID 11509743)
- [Estradiol co-treated with Methoxychlor metabolite] results in decreased expression of CYP17A1 mRNA (PMID 11509743)
- Methoxychlor inhibits the reaction [Tetrachlorodibenzodioxin results in increased activity of CYP1A1 protein] (PMID 17654248)
- Methoxychlor inhibits the reaction [Tetrachlorodibenzodioxin results in increased expression of CYP1A1 mRNA] (PMID 17654248)
- ESR1 protein promotes the reaction [Methoxychlor results in increased expression of CYP1A2 mRNA] (PMID 21252393)
- ESR1 protein promotes the reaction [Methoxychlor results in increased expression of CYP2C29 mRNA] (PMID 21252393)
- Fulvestrant inhibits the reaction [Methoxychlor results in increased expression of CYP2C29 mRNA] (PMID 16280380)
- ESR1 gene mutant form results in increased susceptibility to Methoxychlor (PMID 22306526)
- ESR1 protein affects the metabolism of Methoxychlor (PMID 21252393)
- ESR1 protein inhibits the reaction [Methoxychlor results in increased expression of ESR2 mRNA] (PMID 21252393)
- ESR1 protein inhibits the reaction [Methoxychlor results in increased expression of PGR mRNA] (PMID 21252393)
- ESR1 protein results in increased susceptibility to Methoxychlor (PMID 16787999)
- [Estradiol co-treated with Methoxychlor metabolite] results in decreased expression of ESR1 mRNA (PMID 11509743)
- [Estradiol co-treated with Methoxychlor metabolite] results in decreased expression of ESR2 mRNA (PMID 11509743)
- [Estradiol co-treated with Methoxychlor metabolite] results in increased expression of ESR2 mRNA (PMID 11509743)
- 2-(2-chloro-4-iodophenylamino)-N-cyclopropylmethoxy-3,4-difluorobenzamide inhibits the reaction [Methoxychlor results in increased expression of FSHB mRNA] (PMID 24814263)
- [bromfenvinphos co-treated with Methoxychlor] results in increased activity of GGT1 protein (PMID 8106090)
- Methoxychlor results in increased expression of and affects the localization of GJA1 protein (PMID 35413382)
- Fulvestrant inhibits the reaction [Methoxychlor results in increased secretion of GNRH1 protein] (PMID 12088877)
- Methoxychlor results in decreased expression of and results in decreased activity of GPX1 protein (PMID 16890261)
- [Estradiol co-treated with Methoxychlor metabolite] results in decreased expression of GPX3 mRNA (PMID 11509743)
- [Estradiol co-treated with Methoxychlor metabolite] results in increased expression of GPX3 mRNA (PMID 11509743)
- Methoxychlor inhibits the reaction [Lipopolysaccharides results in increased expression of IFNB1 mRNA] (PMID 18177342)
- [Methoxychlor co-treated with Antigens, Dermatophagoides] affects the expression of IFNG protein (PMID 21864637)
- [Methoxychlor co-treated with Eugenol] results in increased expression of IFNG protein (PMID 20920556)
- [Methoxychlor co-treated with Herbicides] results in increased expression of IFNG protein (PMID 20920556)
- [Estradiol co-treated with Methoxychlor metabolite] results in decreased expression of IGF1 mRNA (PMID 11509743)
- [Estradiol co-treated with Methoxychlor metabolite] results in decreased expression of IGFBP5 mRNA (PMID 11509743)
- [Methoxychlor co-treated with Antigens, Dermatophagoides] affects the expression of IL13 protein (PMID 21864637)
- Methoxychlor promotes the reaction [Toluene 2,4-Diisocyanate results in increased expression of IL13 protein] (PMID 30017638)
- [Methoxychlor co-treated with Antigens, Dermatophagoides] affects the expression of IL17A protein (PMID 21864637)
- Methoxychlor results in increased expression of and results in increased secretion of IL1B protein (PMID 15979571)
- Methoxychlor promotes the reaction [Toluene 2,4-Diisocyanate results in increased expression of IL33 protein] (PMID 30017638)
- [Methoxychlor co-treated with Antigens, Dermatophagoides] affects the expression of IL4 protein (PMID 21864637)
- Methoxychlor promotes the reaction [Toluene 2,4-Diisocyanate results in increased expression of IL4 protein] (PMID 30017638)
- [Methoxychlor co-treated with Antigens, Dermatophagoides] affects the expression of IL5 protein (PMID 21864637)
- Methoxychlor results in increased expression of and results in increased secretion of IL6 protein (PMID 15979571)
- [Estradiol co-treated with Methoxychlor metabolite] results in decreased expression of JUND mRNA (PMID 11509743)
- 2-(2-chloro-4-iodophenylamino)-N-cyclopropylmethoxy-3,4-difluorobenzamide inhibits the reaction [Methoxychlor results in increased expression of LHB mRNA] (PMID 24814263)
- 2-(2-chloro-4-iodophenylamino)-N-cyclopropylmethoxy-3,4-difluorobenzamide inhibits the reaction [Methoxychlor results in increased phosphorylation of MAPK1 protein] (PMID 24814263)
- 2-(2-chloro-4-iodophenylamino)-N-cyclopropylmethoxy-3,4-difluorobenzamide inhibits the reaction [Methoxychlor results in increased phosphorylation of MAPK3 protein] (PMID 24814263)
- [Estradiol co-treated with Methoxychlor metabolite] results in increased expression of MGST1 mRNA (PMID 11509743)
- Methoxychlor promotes the reaction [NR1I3 protein modified form binds to NCOA1 protein] (PMID 18973326)
- Methoxychlor promotes the reaction [NR1I3 protein modified form binds to NCOR1 protein] (PMID 18973326)
- 2-(2-amino-3-methoxyphenyl)-4H-1-benzopyran-4-one inhibits the reaction [Methoxychlor results in increased expression of NOS2 mRNA] (PMID 15979571)
- 3-(4-methylphenylsulfonyl)-2-propenenitrile inhibits the reaction [Methoxychlor results in increased expression of NOS2 mRNA] (PMID 15979571)
- SB 203580 inhibits the reaction [Methoxychlor results in increased expression of NOS2 mRNA] (PMID 15979571)
- Methoxychlor binds to and results in increased activity of NR1I2 protein (PMID 21115097, 33049310)
- Methoxychlor binds to and results in increased activity of NR1I3 protein (PMID 18832183)
- Methoxychlor inhibits the reaction [Androstane-3,17-diol binds to and results in decreased activity of NR1I3 protein] (PMID 18832183)
- [Estradiol co-treated with Methoxychlor metabolite] results in decreased expression of PGR mRNA (PMID 11509743)
- [Estradiol co-treated with Methoxychlor metabolite] results in increased expression of PGR mRNA (PMID 11509743)
- Methoxychlor results in decreased expression of and results in decreased activity of SOD1 protein (PMID 16890261)
- [Methoxychlor co-treated with Antigens, Dermatophagoides] affects the expression of TAC1 protein (PMID 21864637)
- [Methoxychlor co-treated with Antigens, Dermatophagoides] affects the expression of TNF protein (PMID 21864637)
- [Methoxychlor co-treated with Eugenol] results in increased expression of TNF protein (PMID 20920556)
- [Methoxychlor co-treated with Herbicides] results in increased expression of TNF protein (PMID 20920556)
- Methoxychlor results in increased expression of and results in increased secretion of TNF protein (PMID 15979571)
- Methoxychlor inhibits the reaction [Hydrocortisone results in increased expression of TSC22D3 mRNA] (PMID 26647222)
- Methoxychlor promotes the reaction [Toluene 2,4-Diisocyanate results in increased expression of TSLP protein] (PMID 30017638)

Effects on cell and tissue processes:
- Methoxychlor results in decreased cell growth, in Embryoid Bodies (PMID 36277366)
- Methoxychlor results in decreased cellular metabolic process, in Embryonic Stem Cells, Cell Line (PMID 36277366)
- Methoxychlor results in decreased cellular metabolic process, in 3T3 Cells (PMID 36277366)
- Methoxychlor results in decreased cellular metabolic process, in Embryoid Bodies (PMID 36277366)
- 4-(4-fluorophenyl)-2-(4-hydroxyphenyl)-5-(4-pyridyl)imidazole inhibits the reaction [Methoxychlor results in decreased gap junction-mediated intercellular transport], in Sertoli Cells, Cell Line (PMID 35413382)
- Methoxychlor results in decreased gap junction-mediated intercellular transport, in Sertoli Cells, Cell Line (PMID 35413382)
- Methoxychlor affects male gonad development, in Testis (PMID 25048109)
- Methoxychlor results in increased negative regulation of cellular metabolic process, in Sertoli Cells, Cell Line (PMID 35413382)
- [Methoxychlor co-treated with Parathion] results in increased negative regulation of immunoglobulin production, in Serum (PMID 24188624)
- [Methoxychlor co-treated with Piperonyl Butoxide] results in increased negative regulation of immunoglobulin production, in Serum (PMID 24188624)
- Methoxychlor results in increased negative regulation of p38MAPK cascade, in Sertoli Cells, Cell Line (PMID 35413382)
- Methoxychlor results in increased positive regulation of acute inflammatory response to antigenic stimulus, in Ear, Skin (PMID 30017638)
- Methoxychlor promotes the reaction [Toluene 2,4-Diisocyanate results in increased positive regulation of cellular extravasation], in Ear, Skin, Leukocytes (PMID 30017638)
- [Methoxychlor co-treated with Parathion] results in increased positive regulation of cytokine production involved in inflammatory response, in Lymph Nodes (PMID 24935097)
- [Piperonyl Butoxide co-treated with Methoxychlor] results in increased positive regulation of cytokine production involved in inflammatory response, in Lymph Nodes (PMID 24935097)
- [Methoxychlor co-treated with Parathion] results in increased positive regulation of immunoglobulin production, in Serum (PMID 24935097)
- [Piperonyl Butoxide co-treated with Methoxychlor] results in increased positive regulation of immunoglobulin production, in Serum (PMID 24935097)
- Methoxychlor promotes the reaction [Toluene 2,4-Diisocyanate results in increased positive regulation of myeloid dendritic cell chemotaxis], in Ear, Skin (PMID 30017638)
- Methoxychlor results in increased positive regulation of neurogenesis, in Hippocampus (PMID 24982620)
- Methoxychlor affects regulation of fear response, in Hippocampus (PMID 24982620)
- Methoxychlor results in increased short-term memory, in Hippocampus (PMID 24982620)
